diethyl sulfate
Homo sapiens, Comparative Toxicogenomics Database, MeSH C011612

Diethyl sulfate results in increased expression of mRNA:
- AKR1C2, CYP1A1, GCLC, HMOX1, MAFF (PMID 20491607)

Diethyl sulfate results in increased expression of protein modified form:
- CASP3, CHEK1, CHEK2 (PMID 23830811)

Diethyl sulfate affects the expression of protein:
- CCNA2, CCNB1, CDK4 (PMID 23887207)

Diethyl sulfate results in increased expression of protein:
- BAX, TP53 (PMID 23830811)

Diethyl sulfate results in decreased expression of protein:
- BCL2, TP53 (PMID 23830811)

Diethyl sulfate results in decreased expression of protein modified form:
- CHEK1, CHEK2 (PMID 23830811)

Diethyl sulfate results in increased cleavage of protein:
- CASP3 (PMID 23830811)

Diethyl sulfate affects the phosphorylation of protein:
- CDK2 (PMID 23887207)

Interactions in context:
- diethyl sulfate inhibits the reaction [[Dexamethasone co-treated with Rosiglitazone co-treated with 1-Methyl-3-isobutylxanthine co-treated with INS protein] results in increased expression of and results in increased secretion of ADIPOQ protein] (PMID 29782964)
- diethyl sulfate inhibits the reaction [[Dexamethasone co-treated with Rosiglitazone co-treated with 1-Methyl-3-isobutylxanthine co-treated with INS protein] results in increased expression of FABP4 protein] (PMID 29782964)

Effects on cell and tissue processes:
- diethyl sulfate results in increased apoptotic process, in Bronchi, Epithelial Cells, Cell Line (PMID 23887207)
- diethyl sulfate results in decreased cell population proliferation, in Bronchi, Epithelial Cells, Cell Line (PMID 23887207)
- diethyl sulfate results in increased negative regulation of mitotic cell cycle, in Bronchi, Epithelial Cells, Cell Line (PMID 23887207)
